MNXR146021: phosphatidylinositol-3,4-bisphosphate 4-phosphatase

Reaction: a 1-phosphatidyl-1D-myo-inositol 3-phosphate (MNXM726040) + phosphate (MNXM9) = a 1-phosphatidyl-1D-myo-inositol 3,4-bisphosphate (MNXM732415) + H2O (WATER)
Mass and charge balanced.
EC numbers: 3.1.3.66 (phosphatidylinositol-3,4-bisphosphate 4-phosphatase)

The same reaction in each source database:
- MetaCyc 3.1.3.66-RXN: a 1-phosphatidyl-1D-myo-inositol 3,4-bisphosphate + H2O => a 1-phosphatidyl-1D-myo-inositol 3-phosphate + phosphate
